Regulation of retinoblastoma protein

Organism: Homo sapiens
Source: NCI-Nature Pathway Interaction Database rb_1pathway

Outcomes:
- rRNA transcription: activated by: UBF (UBTF)
- rRNA transcription: negative regulators: RB1
- proteasomal ubiquitin-dependent protein catabolic process: negative regulators: SKP2/RB1
- proteasomal ubiquitin-dependent protein catabolic process: activated by: MDM2
- erythrocyte differentiation: activated by: RB1/E2F1-3/DP/SPI1
- erythrocyte differentiation: negative regulators: SPI1/GSC
- fat cell differentiation: negative regulators: RB1/PPARG/HDAC3
- histone methylation: activated by: RB1/E2F1-3/DP/SUV39H1

Steps (the source gives no order; links and order are inferred where one step's product is used by another):

Reaction 1
RB1 {N-acetylated L-lysine at 873, N-acetylated L-lysine at 874} => RB1
Takes place in: nucleus
Catalyst: SIRT1
PMID: 17620057
Leads to: step 15, step 16, step 27, step 7, step 5, step 17, step 18, step 19, step 20, step 21, step 22, step 10, step 11, step 23, step 3, step 4, step 24, step 2, step 13, rRNA transcription

Reaction 2
RB1 => RB1 {N-acetylated L-lysine at 873, N-acetylated L-lysine at 874}
Takes place in: nucleus
Catalyst: Cbp/p300
Activated by: the process DNA damage
Where:
  Cbp/p300 = any of p300 (EP300), CBP (CREBBP)
PMID: 11433299, 16374512
Leads to: step 27, step 1

Reaction 3: Gene expression
Product: p21CIP1 (CDKN1A)
Activated by: RB1 [nucleus] | MITF [nucleus]
PMID: 15716956
Leads to: step 26

Reaction 4
RB1 => RB1 {inactive, phosphorylated residue}
Takes place in: nucleus
Catalyst: RAF1 {active}
PMID: 9819434
Leads to: step 5

Reaction 5: Complex assembly
PPARG + RB1 + RB1 {inactive, phosphorylated residue} => RB1/PPARG + RB1 {inactive, phosphorylated residue}
Takes place in: nucleus
Where:
  RB1/PPARG = complex of RB1, PPARG
PMID: 12479814
Leads to: step 6

Reaction 6: Complex assembly
RB1/PPARG + HDAC3 => RB1/PPARG/HDAC3
Takes place in: nucleus
Where:
  RB1/PPARG/HDAC3 = complex of HDAC3, RB1, PPARG
PMID: 12479814
Leads to: fat cell differentiation

Reaction 7: Complex assembly
RB1 [nucleus] + E2F4/DP => RB1/E2F4/DP [nucleus]
Activated by: the process G1/S transition of mitotic cell cycle
Where:
  E2F4/DP = complex of E2F4, DP1 (TFDP1)
  RB1/E2F4/DP = complex of E2F4, RB1, DP1 (TFDP1)
PMID: 8657117
Leads to: step 8

Reaction 8: Complex assembly
RB1/E2F4/DP [nucleus] + CtBP (CTBP1) => RB1/E2F4/DP/CtBP [nucleus]
Where:
  RB1/E2F4/DP/CtBP = complex of E2F4, RB1, CtBP (CTBP1), DP1 (TFDP1)
PMID: 11583618
Leads to: step 9

Reaction 9: Complex assembly
RB1/E2F4/DP/CtBP + hPC2 (CBX4) => RB1/E2F4/DP/CtBP/hPC2
Takes place in: nucleus
Where:
  RB1/E2F4/DP/CtBP/hPC2 = complex of E2F4, RB1, CtBP (CTBP1), hPC2 (CBX4), DP1 (TFDP1)
PMID: 11583618

Reaction 10
ATF2 => ATF2 {active, O-phospho-L-threonine at 69, O-phospho-L-threonine at 71}
Catalyst: RB1 [nucleus] | JNK2 (MAPK9) {active, O-phospho-L-threonine at 183, O4'-phospho-L-tyrosine at 185}
PMID: 11566021
Leads to: step 12

Reaction 11
ATF2 => ATF2 {active, O-phospho-L-threonine at 69, O-phospho-L-threonine at 71}
Catalyst: RB1 [nucleus] | p38alpha-beta-active (MAPK14) {active}
Where:
  p38alpha-beta-active (MAPK14) {active} = any of p38 alpha (MAPK14) {active, O-phospho-L-threonine at 180, O4'-phospho-L-tyrosine at 182}, p38 beta (MAPK11) {active, O-phospho-L-threonine at 180, O4'-phospho-L-tyrosine at 182}
PMID: 11566021
Leads to: step 12

Reaction 12: Gene expression
Product: TGF-beta2 (TGFB2)
Activated by: ATF2 {active, O-phospho-L-threonine at 69, O-phospho-L-threonine at 71}
PMID: 11566021

Reaction 13
RB1 [nucleus] + SKP2/p27Kip1 => p27Kip1 (CDKN1B) + SKP2/RB1
Where:
  SKP2/p27Kip1 = complex of p27Kip1 (CDKN1B), SKP2
  SKP2/RB1 = complex of SKP2, RB1
PMID: 15469821
Leads to: step 14, proteasomal ubiquitin-dependent protein catabolic process

Reaction 14: Complex assembly
p27Kip1 (CDKN1B) + CDK2 => p27Kip1/CDK2 {inactive}
Where:
  p27Kip1/CDK2 {inactive} = complex of p27Kip1 (CDKN1B), CDK2
PMID: 7629134

Reaction 15: Gene expression
Product: MET
Activated by: PAX3 [nucleus]
Negative regulators: RB1 [nucleus]
PMID: 9464541

Reaction 16: Gene expression
Product: SFTPD
Activated by: RB1 [nucleus] | CEBP
Where:
  CEBP = any of CEBPB, CEBPA, CEBPD
PMID: 11596110

Reaction 17: Gene expression
Product: BRD2
Activated by: RBP2 | RB1 [nucleus]
PMID: 15949438

Reaction 18: Gene expression
Product: MYL1
Activated by: PAX3 [nucleus]
Negative regulators: RB1 [nucleus]
PMID: 9464541

Reaction 19: Complex assembly
RB1 + Jun => RB1/JUN {active}
Takes place in: nucleus
Where:
  RB1/JUN {active} = complex of RB1, Jun
PMID: 9545246

Reaction 20: Gene expression
Product: TGF-beta2 (TGFB2)
Activated by: ATFA (ATF7)
Negative regulators: RB1 [nucleus]
PMID: 11566021

Reaction 21: Gene expression
Product: Osteocalcin (BGLAP)
Activated by: RUNX2 | RB1 [nucleus]
PMID: 11545733

Reaction 22: Complex assembly
ID2 + RB1 [nucleus] => RB1/ID2 [nucleus]
Where:
  RB1/ID2 = complex of RB1 {inactive}, ID2
PMID: 7926730

Reaction 23
TAF1 {active} => TAF1 {inactive}
Catalyst: RB1 [nucleus]
PMID: 9858607

Reaction 24: Gene expression
Product: MYL1
Activated by: RB1 [nucleus] | MYOD (MYOD1) [nucleus]
PMID: 9464541

Reaction 25: Gene expression
Product: p21CIP1 (CDKN1A)
Activated by: BRG1/BAF47
Where:
  BRG1/BAF47 = complex of BRG1 (SMARCA4), BAF47 (SMARCB1)
PMID: 14673169, 14729964
Leads to: step 26

Reaction 26: Complex assembly
p21CIP1 (CDKN1A) + CDK2 => p21CIP1/CDK2
Where:
  p21CIP1/CDK2 = complex of p21CIP1 (CDKN1A), CDK2
PMID: 7629134, 14673169
Leads to: step 33

Reaction 27: Complex assembly
E2F1-3/DP + RB1 [nucleus] + RB1 {N-acetylated L-lysine at 873, N-acetylated L-lysine at 874} [nucleus] => RB1/E2F1-3/DP {form 3} [nucleus] + RB1/E2F1-3/DP {form 1} [nucleus]
Where:
  E2F1-3/DP = complex of E2F1-3, DP1 (TFDP1)
  E2F1-3 = any of E2F3, E2F2, E2F1
  RB1/E2F1-3/DP {form 3} = complex of RB1, E2F1-3, DP1 (TFDP1)
  RB1/E2F1-3/DP {form 1} = complex of RB1 {N-acetylated L-lysine at 873, N-acetylated L-lysine at 874}, E2F1-3, DP1 (TFDP1)
PMID: 1828393, 1710781, 8449399, 8246996, 16374512, 1828392, 1531329
Leads to: step 37, step 34, step 39, step 28, step 33, step 45, step 30, step 41

Reaction 28: Complex assembly
SUV39H1 + RB1/E2F1-3/DP {form 3} [nucleus] => RB1/E2F1-3/DP/SUV39H1 [nucleus]
Where:
  RB1/E2F1-3/DP/SUV39H1 = complex of SUV39H1, RB1, E2F1-3, DP1 (TFDP1)
PMID: 11533237, 11484059
Leads to: step 29, histone methylation

Reaction 29: Complex assembly
RB1/E2F1-3/DP/SUV39H1 [nucleus] => SUV39H1 + RB1/E2F1-3/DP {form 2} [nucleus]
Catalyst: CDK4-6/Cyclin D
Where:
  RB1/E2F1-3/DP {form 2} = complex of RB1 {O-phospho-L-serine at 788, O-phospho-L-serine at 795}, E2F1-3, DP1 (TFDP1)
  CDK4-6/Cyclin D = complex of Cyclin D, CDK4-6
  Cyclin D = any of Cyclin D3 (CCND3), Cyclin D2 (CCND2), Cyclin D1 (CCND1)
  CDK4-6 = any of CDK6, CDK4
PMID: 11533237
Leads to: step 28, step 32, step 33

Reaction 30: Complex assembly
HDAC1 [nucleus] + RB1/E2F1-3/DP {form 3} [nucleus] + CHE-1 (AATF) => RB1/E2F1-3/DP/HDAC1 [nucleus] + RB1/E2F1-3/DP/CHE-1 [nucleus]
Where:
  RB1/E2F1-3/DP/HDAC1 = complex of HDAC1, RB1, E2F1-3, DP1 (TFDP1)
  RB1/E2F1-3/DP/CHE-1 = complex of CHE-1 (AATF), RB1, E2F1-3, DP1 (TFDP1)
PMID: 12450794, 9468140, 9468139, 9491888, 10783144
Leads to: step 31, step 43, step 44

Reaction 31: Complex assembly
RB1/E2F1-3/DP/HDAC1 => RB1/E2F1-3/DP {form 2} + HDAC1
Takes place in: nucleus
Catalyst: CDK4-6/Cyclin D
Negative regulators: CDK4-6/Cyclin D/p16INK4a {form 2}
Where:
  CDK4-6/Cyclin D/p16INK4a {form 2} = complex of Cyclin D, CDK4-6, p16INK4a (CDKN2A)
PMID: 8805225, 8449399, 10778858, 16360038
Leads to: step 32, step 33, step 30

Reaction 32: Complex assembly
RB1/E2F1-3/DP {form 2} [nucleus] => RB1 {O-phospho-L-serine at 567, O-phospho-L-serine at 788, O-phospho-L-serine at 795, O-phospho-L-threonine at 821, O-phospho-L-threonine at 826} [nucleus] + E2F1-3/DP
Catalyst: CDK2/Cyclin A [nucleus]
Where:
  CDK2/Cyclin A = complex of CDK2, cyclin A (CCNA2)
PMID: 8626527, 16360038
Leads to: step 42, step 27

Reaction 33: Complex assembly
RB1/E2F1-3/DP {form 2} [nucleus] + RB1/E2F1-3/DP {form 1} [nucleus] => RB1 {O-phospho-L-serine at 567, O-phospho-L-serine at 788, O-phospho-L-serine at 795, O-phospho-L-threonine at 821, O-phospho-L-threonine at 826} [nucleus] + E2F1-3/DP + RB1/E2F1-3/DP {form 1} [nucleus]
Catalyst: CDK2/Cyclin E1 [nucleus]
Negative regulators: p21CIP1/CDK2
Where:
  CDK2/Cyclin E1 = complex of Cyclin E1 (CCNE1), CDK2
PMID: 11433299, 16360038, 10499802
Leads to: step 42, step 27

Reaction 34: Complex assembly
RB1/E2F1-3/DP {form 3} + Elf1 => RB1/E2F1-3/Elf1
Takes place in: nucleus
Where:
  RB1/E2F1-3/Elf1 = complex of E2F1-3 {inactive}, Elf1 {inactive}, RB1
  E2F1-3 {inactive} = any of E2F3, E2F2, E2F1
PMID: 8493578, 7596417
Leads to: step 35

Reaction 35: Complex assembly
RB1/E2F1-3/Elf1 => Elf1 {active} + RB1/E2F1-3
Takes place in: nucleus
Activated by: the process T cell activation
Where:
  RB1/E2F1-3 = complex of E2F1-3 {inactive}, RB1 {phosphorylated residue}
PMID: 8493578, 7596417
Leads to: step 36

Reaction 36: Gene expression
Product: GM-CSF (CSF2)
Activated by: Elf1 {active} [nucleus]
PMID: 8493578

Reaction 37
MEF2C => MEF2C {active}
Takes place in: nucleus
Catalyst: MYOD (MYOD1) | RB1/E2F1-3/DP {form 3}
PMID: 10322110
Leads to: step 38

Reaction 38: Gene expression
Product: CKM
Activated by: MEF2C {active} [nucleus]
PMID: 10322110

Reaction 39: Complex assembly
HDAC3 + RB1/E2F1-3/DP {form 3} => RB1/E2F1-3/DP/HDAC3
Takes place in: nucleus
Where:
  RB1/E2F1-3/DP/HDAC3 = complex of HDAC3, RB1, E2F1-3, DP1 (TFDP1)
PMID: 10490602
Leads to: step 40

Reaction 40: Complex assembly
RB1/E2F1-3/DP/HDAC3 [nucleus] + RBBP4 => RB1/E2F1-3/DP/HDAC3/RBBP4 [nucleus]
Where:
  RB1/E2F1-3/DP/HDAC3/RBBP4 = complex of HDAC3, RBBP4, RB1, E2F1-3, DP1 (TFDP1)
PMID: 11470869

Reaction 41: Complex assembly
GSC + RB1/E2F1-3/DP {form 3} + SPI1 => SPI1/GSC + RB1/E2F1-3/DP/SPI1
Takes place in: nucleus
Where:
  SPI1/GSC = complex of GSC, SPI1
  RB1/E2F1-3/DP/SPI1 = complex of RB1, E2F1-3, SPI1, DP1 (TFDP1)
PMID: 10597288
Leads to: erythrocyte differentiation

Reaction 42
RB1 {O-phospho-L-serine at 567, O-phospho-L-serine at 788, O-phospho-L-serine at 795, O-phospho-L-threonine at 821, O-phospho-L-threonine at 826} => RB1 {O-phospho-L-serine at 567, O-phospho-L-serine at 788, O-phospho-L-serine at 795, O-phospho-L-threonine at 821}
Takes place in: nucleus
Catalyst: Ca2+ | PPP2CA/PR70
Where:
  PPP2CA/PR70 = complex of PPP2CA, PR70 (PPP2R3B)
PMID: 17991896

Reaction 43: Complex assembly
RB1/E2F1-3/DP/HDAC1 [nucleus] + RBBP4 => RB1/E2F1-3/DP/HDAC1/RBBP4 [nucleus]
Where:
  RB1/E2F1-3/DP/HDAC1/RBBP4 = complex of HDAC1, RBBP4, RB1, E2F1-3, DP1 (TFDP1)
PMID: 11470869

Reaction 44: Complex assembly
RB1/E2F1-3/DP/HDAC1 [nucleus] + DNMT1 => RB1/E2F1-3/DP/HDAC1/DNMT1 [nucleus]
Where:
  RB1/E2F1-3/DP/HDAC1/DNMT1 = complex of HDAC1, DNMT1, RB1, E2F1-3, DP1 (TFDP1)
PMID: 10888886

Reaction 45: Complex assembly
TBP + SPI1 => SPI1/TBP
Takes place in: nucleus
Negative regulators: RB1/E2F1-3/DP {form 3}
Where:
  SPI1/TBP = complex of TBP, SPI1
PMID: 7596417

Reaction 46: Complex assembly
CDK4-6/Cyclin D + p16INK4a (CDKN2A) => CDK4-6/Cyclin D/p16INK4a {form 1}
Where:
  CDK4-6/Cyclin D/p16INK4a {form 1} = complex of Cyclin D, CDK4-6 {inactive}, p16INK4a (CDKN2A)
  CDK4-6 {inactive} = any of CDK6, CDK4
PMID: 8805225

Reaction 47: Complex assembly
RB1/c-Abl => RB1 {O-phospho-L-serine at 807, O-phospho-L-serine at 811} [nucleus] + c-Abl (ABL1) {active}
Catalyst: CDK2/Cyclin A [nucleus]
Where:
  RB1/c-Abl = complex of c-Abl (ABL1), RB1
PMID: 8242749, 8626527

Genes (67): AATF, ABL1, ATF2, ATF7, BGLAP, BRD2, CBX4, CCNA2, CCND1, CCND2, CCND3, CCNE1, CDK2, CDK4, CDK6, CDKN1A, CDKN1B, CDKN2A, CEBPA, CEBPB, CEBPD, CKM, CREBBP, CSF2, CTBP1, DNMT1, E2F1, E2F2, E2F3, E2F4, ELF1, EP300, GSC, HDAC1, HDAC3, ID2, JUN, MAPK11, MAPK14, MAPK9, MDM2, MEF2C, MET, MITF, MYL1, MYOD1, PAX3, PPARG, PPP2CA, PPP2R3B, RAF1, RB1, RBBP4, RBP2, RUNX2, SFTPD, SIRT1, SKP2, SMARCA4, SMARCB1, SPI1, SUV39H1, TAF1, TBP, TFDP1, TGFB2, UBTF